Organism: Christiangramia forsetii (strain DSM 17595 / CGMCC 1.15422 / KT0803) (Gramella forsetii)

Member: tRNA (guanine-N(7)-)-methyltransferase, gene trmB (GFO_0120), UniProt A0LXL4, EC 2.1.1.33
  guanosine(46) in tRNA + S-adenosyl-L-methionine = N(7)-methylguanosine(46) in tRNA + S-adenosyl-L-homocysteine [RHEA:42708]
  Evidence for the pathway: by sequence model

Pathway: N(7)-methylguanine-tRNA biosynthesis (trna modification) in Christiangramia forsetii (strain DSM 17595 / CGMCC 1.15422 / KT0803) (Gramella forsetii).
